PAL1 (SGD:S000002756)
GO-CAM causal activity model. Organism: Saccharomyces cerevisiae S288C.

Annotated activities:
- PAL1 has no recorded biological process [no data found: GO_REF:0000015]
- PAL1 has no recorded molecular function [no data found: GO_REF:0000015]
Other statements:
- PAL1 (located in cell cortex) [direct assay: PMID 22190733]
- PAL1 (located in cellular bud neck) [high throughput direct assay: PMID 22842922]
- PAL1 (located in cellular bud tip) [high throughput direct assay: PMID 22842922]
- PAL1 (located in cytoplasm) [high throughput direct assay: PMID 22842922]
- PAL1 (located in mating projection tip) [high throughput direct assay: PMID 19053807]